Regulation of p38-alpha and p38-beta

Organism: Homo sapiens
Source: NCI-Nature Pathway Interaction Database p38alphabetapathway

Outcomes:
- apoptosis: activators (+): p38 alpha/TAB1
- positive regulation of innate immune response: activators (+): p38alpha-beta-active (MAPK14) {active}

Steps (the source gives no order; links and order are inferred where one step's product is used by another):

Reaction 1: Complex assembly
Reaction: MEKK3 (MAP3K3) + RIP (RIPK1) [cytoplasm] => RIP/MEKK3 {active}
Activators (+): the process tumor necrosis factor receptor activity
Where:
  RIP/MEKK3 {active} = complex of RIP (RIPK1), MEKK3 (MAP3K3)
References, PMID: 14585994
Next: step 2

Reaction 2
Reaction: p38 alpha (MAPK14) => p38 alpha (MAPK14) {active, O-phospho-L-threonine at 180, O4'-phospho-L-tyrosine at 182}
Catalyst: RIP/MEKK3 {active}
References, PMID: 14585994

Reaction 3: Complex assembly
Reaction: PGK/cGMP {active} + TAB1 + p38 alpha (MAPK14) => p38 alpha/TAB1 [cytoplasm] + PGK/cGMP/p38 alpha
Activators (+): the process response to stress
Where:
  PGK/cGMP {active} = complex of cGMP, PGK
  p38 alpha/TAB1 = complex of p38 alpha (MAPK14) {active, O-phospho-L-threonine at 180, O4'-phospho-L-tyrosine at 182}, TAB1
  PGK/cGMP/p38 alpha = complex of cGMP, PGK, p38 alpha (MAPK14)
References, PMID: 11847341, 16943189, 14592977, 16849316, 16407200
Next: apoptosis

Reaction 4: Complex assembly
Reaction: MEKK3 (MAP3K3) + TRAF6 => TRAF6/MEKK3 {active}
Activators (+): the process interleukin-1 receptor activity
Where:
  TRAF6/MEKK3 {active} = complex of TRAF6, MEKK3 (MAP3K3)
References, PMID: 14661019
Next: step 6

Reaction 5: Complex assembly
Reaction: MEKK3 (MAP3K3) + TRAF6 => TRAF6/MEKK3 {active}
Catalyst: LPS
References, PMID: 14661019
Next: step 6

Reaction 6
Reaction: p38alpha-beta => p38alpha-beta-active (MAPK14) {active}
Catalyst: TRAF6/MEKK3 {active}
Where:
  p38alpha-beta = any of p38 alpha (MAPK14), p38 beta (MAPK11)
  p38alpha-beta-active (MAPK14) {active} = any of p38 alpha (MAPK14) {active, O-phospho-L-threonine at 180, O4'-phospho-L-tyrosine at 182}, p38 beta (MAPK11) {active, O-phospho-L-threonine at 180, O4'-phospho-L-tyrosine at 182}
References, PMID: 14661019

Reaction 7: Complex assembly
Reaction: PAK family + RAC1-CDC42/GTP {active} [plasma membrane] => RAC1-CDC42/GTP/PAK family {active} [plasma membrane]
Activators (+): the process response to UV
Where:
  PAK family = any of PAK2, PAK3, PAK1
  RAC1-CDC42/GTP {active} = complex of GTP, RAC1-CDC42
  RAC1-CDC42 = any of Rac1, CDC42
  RAC1-CDC42/GTP/PAK family {active} = complex of PAK family {active}, GTP, RAC1-CDC42
  PAK family {active} = any of PAK2, PAK3, PAK1
References, PMID: 7592586, 7499279, 8107774, 7744004
Next: step 9

Reaction 8: Complex assembly
Reaction: PAK family + RAC1-CDC42/GTP {active} [plasma membrane] => RAC1-CDC42/GTP/PAK family {active} [plasma membrane]
Activators (+): the process interleukin-1 receptor activity
References, PMID: 7592586, 7499279, 8107774, 7744004
Next: step 9

Reaction 9
Reaction: p38alpha-beta => p38alpha-beta-active (MAPK14) {active}
Catalyst: RAC1-CDC42/GTP/PAK family {active} [plasma membrane]
References, PMID: 7592586

Reaction 10
Inputs: p38alpha-beta-active (MAPK14) {active}

Reaction 11
Reaction: p38 alpha (MAPK14) => p38 alpha (MAPK14) {active, O-phospho-L-threonine at 180, O4'-phospho-L-tyrosine at 182}
Catalyst: MKK6 (MAP2K6) {active, O-phospho-L-serine at 207, O-phospho-L-threonine at 211}
References, PMID: 8622669, 7997261, 7914033, 7693711, 9790884

Reaction 12
Reaction: p38alpha-beta-active (MAPK14) {active} => p38alpha-beta {inactive}
Catalyst: DUSP8
Where:
  p38alpha-beta {inactive} = any of p38 alpha (MAPK14), p38 beta (MAPK11)
References, PMID: 8910287

Reaction 13
Reaction: p38alpha-beta => p38alpha-beta {active}
Catalyst: Src Family Kinases-active (LCK) {active}
Where:
  p38alpha-beta {active} = any of p38 alpha (MAPK14), p38 beta (MAPK11)
  Src Family Kinases-active (LCK) {active} = any of Fgr {active, O4'-phospho-L-tyrosine at 412}, Lyn {active, O4'-phospho-L-tyrosine at 396}, Lck {active, O4'-phospho-L-tyrosine at 393}, Yes (YES1) {active, O4'-phospho-L-tyrosine at 425}, Blk {active, O4'-phospho-L-tyrosine at 388}, Hck {active, O4'-phospho-L-tyrosine at 410}, Src {active, O4'-phospho-L-tyrosine at 419}, Fyn {active, O4'-phospho-L-tyrosine at 420}
References, PMID: 12110590

Reaction 14: Complex assembly
Reaction: MKP7 (DUSP16) {active} + p38alpha-beta-active (MAPK14) {active} => p38alpha-beta/MKP7 {inactive}
Where:
  p38alpha-beta/MKP7 {inactive} = complex of MKP7 (DUSP16) {active}, p38alpha-beta {inactive}
References, PMID: 11359773

Reaction 15
Reaction: p38 alpha (MAPK14) => p38 alpha (MAPK14) {active, O-phospho-L-threonine at 180, O4'-phospho-L-tyrosine at 182}
Catalyst: MKK4 (MAP2K4) {active, O-phospho-L-serine at 257, O-phospho-L-threonine at 261} [cytoplasm]
References, PMID: 7997261, 7914033, 7693711, 7839144

Reaction 16
Reaction: p38alpha-beta => p38alpha-beta-active (MAPK14) {active}
Catalyst: RAC1/OSM/MEKK3/MKK3 {active} [plasma membrane]
Where:
  RAC1/OSM/MEKK3/MKK3 {active} = complex of Rac1, OSM (CCM2), MEKK3 (MAP3K3), MKK3 (MAP2K3) {O-phospho-L-serine at 218, O-phospho-L-threonine at 222}
References, PMID: 14634666

Reaction 17
Reaction: p38alpha-beta => p38alpha-beta {active}
Catalyst: RAL/GTP {active}
Activators (+): the process response to insulin stimulus
Where:
  RAL/GTP {active} = complex of GTP, RAL
  RAL = any of RALA, RALB
References, PMID: 12110590

Reaction 18: Complex assembly
Reaction: p38alpha-beta-active (MAPK14) {active} + MKP1 (DUSP1) {active} => p38alpha-beta/MKP1 {inactive}
Where:
  p38alpha-beta/MKP1 {inactive} = complex of MKP1 (DUSP1) {active}, p38alpha-beta {inactive}
References, PMID: 11278799, 16461893

Reaction 19
Reaction: p38alpha-beta => p38alpha-beta-active (MAPK14) {active}
Catalyst: DLK (MAP3K12)
References, PMID: 8798750

Reaction 20
Reaction: p38 beta (MAPK11) => p38 beta (MAPK11) {active, O-phospho-L-threonine at 180, O4'-phospho-L-tyrosine at 182}
Catalyst: MKK6 (MAP2K6) {active, O-phospho-L-serine at 207, O-phospho-L-threonine at 211}
References, PMID: 8622669, 9790884

Reaction 21
Reaction: p38 alpha (MAPK14) => p38 alpha (MAPK14) {active, O-phospho-L-threonine at 180, O4'-phospho-L-tyrosine at 182}
Catalyst: MKK3 (MAP2K3) {active, O-phospho-L-serine at 218, O-phospho-L-threonine at 222}
References, PMID: 7997261, 7914033, 7693711, 7839144, 16407200

Reaction 22
Reaction: p38alpha-beta => p38alpha-beta {active}
Catalyst: RAL/GTP {active}
Activators (+): the process epidermal growth factor receptor activity
References, PMID: 12110590

Reaction 23
Inputs: p38 alpha (MAPK14) {active, O-phospho-L-threonine at 180, O4'-phospho-L-tyrosine at 182}

Reaction 24: Complex assembly
Reaction: MKP5 (DUSP10) {active} + p38alpha-beta-active (MAPK14) {active} => p38alpha-beta/MKP5 {inactive}
Where:
  p38alpha-beta/MKP5 {inactive} = complex of MKP5 (DUSP10) {active}, p38alpha-beta {inactive}
References, PMID: 10391943

Members (31): BLK, CCM2, CDC42, DUSP1, DUSP10, DUSP16, DUSP8, FGR, FYN, HCK, LCK, LYN, MAP2K3, MAP2K4, MAP2K6, MAP3K12, MAP3K3, MAPK11, MAPK14, P14619, PAK1, PAK2, PAK3, RAC1, RALA, RALB, RIPK1, SRC, TAB1, TRAF6, YES1